Organism: Physcomitrium patens (Spreading-leaved earth moss) (Physcomitrella patens)

Sub-pathway: AMP from adenosine
Step 1 of 1: Adenosine kinase, gene ADK, UniProt O49923, EC 2.7.1.20
  adenosine + ATP = AMP + ADP + H(+) [RHEA:20824]
  Cofactors: Mg(2+)
  Function: ATP dependent phosphorylation of adenosine and other related nucleoside analogs to monophosphate derivatives. Can also act on the cytokinin isopentenyladenosine to produce isopentenyladenosine monophosphate.

Pathway: AMP biosynthesis via salvage pathway (purine metabolism) in Physcomitrium patens (Spreading-leaved earth moss) (Physcomitrella patens).
